Increase, Cytosolic calcium
Key event 2064, AOP-Wiki

Level of organisation: Cellular
Upstream events: Decrease, Coupling of oxidative phosphorylation
Downstream events: Increase, Cell injury/death

Part of:
- Uncoupling of oxidative phosphorylation leading to growth inhibition via increased cytosolic calcium (AOP 265, as key event)